MNXR189706: Maltose O-acetyltransferase

Reaction: acetyl-CoA + D-maltose = CoA + 1-O-acetylmaltose
Mass and charge balanced.
Compounds:
- acetyl-CoA (MNXM1104266; chebi:57288), C23H34N7O17P3S, charge -4, SMILES CC(=O)SCCNC(=O)CCNC(=O)[C@H](O)C(C)(C)COP(=O)([O-])OP(=O)([O-])OC[C@H]1O[C@@H](N2C=NC3=C2N=CN=C3N)[C@H](O)[C@@H]1OP(=O)([O-])[O-]
- D-maltose (MNXM1106000; chebi:17306), C12H22O11, charge 0, SMILES OC[C@H]1O[C@H](O[C@H]2[C@H](O)[C@@H](O)C(O)O[C@@H]2CO)[C@H](O)[C@@H](O)[C@@H]1O
- CoA (MNXM727276; chebi:57287), C21H32N7O16P3S, charge -4, SMILES CC(C)(COP(=O)([O-])OP(=O)([O-])OC[C@H]1O[C@@H](N2C=NC3=C2N=CN=C3N)[C@H](O)[C@@H]1OP(=O)([O-])[O-])[C@@H](O)C(=O)NCCC(=O)NCCS
- 1-O-acetylmaltose (MNXM730607; chebi:13714), C14H24O12, charge 0, SMILES CC(=O)OC1O[C@H](CO)[C@@H](O[C@H]2O[C@H](CO)[C@@H](O)[C@H](O)[C@H]2O)[C@H](O)[C@H]1O
EC numbers: 2.3.1.79 (maltose O-acetyltransferase)

The same reaction in each source database:
- BiGG MALTATr (Maltose O-acetyltransferase): Acetyl-maltose + Coenzyme A = Acetyl-CoA + Maltose C12H22O11
- Rhea 10456: D-maltose + acetyl-CoA = 1-O-acetylmaltose + CoA
